# Contezolid acefosamil (USAN)
KEGG drug D11298

[Properties]
- Formula: C20H17F3N4O8P. Na
- Exact mass: 552.0634
- Mol weight: 552.33

[Efficacy]
- Antibacterial (tuberculostatic)

[Class]
- Antibacterial
- DG01789  Oxazolidinone antibiotic

[Classification]
- Drug groups > Antibacterial > DG01789  Oxazolidinone antibiotic > DG02969  Contezolid
- Antimicrobials > Antibacterials > Protein biosynthesis inhibitor > Oxazolidinone

[Comment]
- Oxazolidinones
- Chemical structure group: DG02969

[Cross-references]
- CAS: 1807365-35-0
- PubChem: 384585276
